Organism: Oryctolagus cuniculus
Source: PhosphoSitePlus regulatory sites

Modified sites with a known effect (1):
- H362 phosphorylation: ESLFISNhAY_____ | domain Glycolytic | function: enzymatic activity, inhibited | PMID 2275541

Protein: ALDOA (aldolase, fructose-bisphosphate A)
Protein type: Carbohydrate Metabolism - fructose and mannose; Carbohydrate Metabolism - glycolysis and gluconeogenesis; Carbohydrate Metabolism - pentose phosphate pathway; EC 4.1.2.13; KINASE; Lyase; Mitochondrial
UniProt: P00883
